# PCSK6
Organism: Homo sapiens
Modification: cleavage
Protein name: Proprotein convertase subtilisin/kexin type 6

Substrates and sites (the sources may list a subunit or partner of the modifying enzyme):
1. PCSK6: Arg149 [HPRD; PMID 9738469]